Pathway figure: Thermosensitive Bi‐Adjuvant Hydrogel Triggers Epitope Spreading to Promote the Anti‐Tumor Efficacy of Frameshift Neoantigens
Paper: PMC11005695
Text mining of the figure suggests these Homo sapiens genes: CGAS, NHS, TLR7, TRAF6, TBK1, IRF7, IRF3
